Candidate Mus musculus genes, from OCR of the figure and alias matching: Myd88, Mavs, Mv

Caption: Activation of innate immune receptors by bacterial membrane vesicles and their RNA content. When bacterial EVs released by extracellular or intracellular bacteria reach the target cells, the sensing of these vesicles and/or its RNA content could occur at different intracellular locations. The pathogen-associated molecular patterns (PAMP) on the outside of these vesicles can induce the host innate immune response by activating the toll-like receptor and MAP-kinase (TLR/MAPK) signaling pathway, leading to the activation of transcription factors that induce the production of inflammatory mediators. The RNA cargo of EVs internalized by endocytosis can also be released and sensed by endosomal receptors. These receptors signal through the adaptor molecules MyD88 or TRIF, resulting in the activation and nuclear translocation of transcription factors that will induce production of inflammatory mediators and type I interferons. RNAs delivered into the cytoplasm after fusion of EVs with the host cell plasma membrane might be sensed by cytoplasmic RNA sensors such as RIG-I and MDA-5. Engagement of these receptors triggers signaling through the adaptor protein MAVS, which signals to induce the production of inflammatory mediators and type I interferon. On the other hand, some bacterial sRNAs delivered into receptor cells can target mRNAs from components of the mentioned signaling pathways, leading to the reduction of the inflammatory mediators, showing how complex the infection process can be.
Paper: Extracellular RNAs in Bacterial Infections: From Emerging Key Players on Host-Pathogen Interactions to Exploitable Biomarkers and Therapeutic Targets. Tiago Pita, et al. Int J Mol Sci. 2020 Dec;21(24):9634. PMC7766527, F2
Pathway figure: Activation of innate immune receptors by bacterial membrane vesicles and their RNA content
